SynGO synapse annotation of Grk2
GO-CAM causal activity model. Organism: Rattus norvegicus.
Rationale: Fig.7: "High-resolution light and electron microscopic localization of beta-ARK immunoreactivity in rat brain" - "Ultrastructurally, betaARK1 and betaARK2 immunoreactivities were present both in association with postsynaptic densities and, presynaptically, within axon terminals (Fig. 7). Postsynaptic and presynaptic localizations of betaARK1 and betaARK2 are both found in various brain regions, with postsynaptic distributions generally predominating. Subcellular distributions within the stiaturn are illustrated to emphasize that the betaARK isozymes may be presynaptic as well as postsynaptic.". Experimental description: - "High-resolution light and electron microscopic localization of @ARK immunoreactivity in rat brain. "
Gene products: Grk2

Annotated activities:
1. activity of Grk2 [electron microscopy, immunodetection assay: PMID 1403099]
   occurs in: postsynaptic density (part of glutamatergic synapse (part of neocortex)) [PMID 1403099]
2. activity of Grk2 [electron microscopy, immunodetection assay: PMID 1403099]
   occurs in: postsynaptic density (part of glutamatergic synapse (part of striatum)) [PMID 1403099]